mineralocorticoid biosynthesis (MetaCyc pathway; reactions matched in BKMS-react)

1. corticosterone + reduced adrenal ferredoxin + O2 = 18-hydroxycorticosterone + oxidized adrenal ferredoxin + H2O
   enzyme: steroid 11beta-monooxygenase (EC 1.14.15.4) [Homo sapiens CYP11B1, CYP11B2; Mus musculus Cyp11b2]; corticosterone 18-monooxygenase (EC 1.14.15.5) [Homo sapiens CYP11B2; Mus musculus Cyp11b2]
   note: natural substrates, generic
   ids: KEGG R03262; MetaCyc RXN66-360; BRENDA BR40407,BS186781
2. 11-deoxycorticosterone + reduced adrenal ferredoxin + O2 = corticosterone + oxidized adrenal ferredoxin + H2O
   enzyme: steroid 11beta-monooxygenase (EC 1.14.15.4) [Homo sapiens CYP11B1, CYP11B2; Mus musculus Cyp11b2]
   note: natural substrates, generic
   ids: MetaCyc RXN66-359; BRENDA BS186778,BS424445
3. 18-hydroxycorticosterone + reduced adrenal ferredoxin + O2 = aldosterone + oxidized adrenal ferredoxin + H2O
   enzyme: steroid 11beta-monooxygenase (EC 1.14.15.4) [Homo sapiens CYP11B1, CYP11B2; Mus musculus Cyp11b2]; corticosterone 18-monooxygenase (EC 1.14.15.5) [Homo sapiens CYP11B2; Mus musculus Cyp11b2]
   note: natural substrates, generic
   ids: KEGG R03263; MetaCyc RXN66-361; BRENDA BS186783,BS424454
4. progesterone + reduced [NADPH-hemoprotein reductase] + dioxygen = 11-deoxycorticosterone + oxidized [NADPH-hemoprotein reductase] + H2O
   enzyme: steroid 21-monooxygenase (EC 1.14.14.16) [Homo sapiens CYP21A2; Mus musculus Cyp21]
   note: natural substrates, generic, protein
   ids: MetaCyc RXN66-358
5. 11-deoxycorticosterone = 11-deoxycorticosterone
   enzyme: no enzyme assigned
   note: natural substrates
   ids: MetaCyc TRANS-RXN-419
Gene names in square brackets are Swiss-Prot proteins with that EC number.